Oxidative Phosphorylation in Blattabacterium cuenoti
Subsystem of González-Domenech2012_MetabolicNetwork_iCG230 (BioModels MODEL1110130001), a genome-scale metabolic model of Blattabacterium cuenoti. It holds 9 reactions and 16 genes.

1. ATP synthase (four protons for one ATP), EC 3.6.3.14
   ADP_C10H12N5O10P2 [cytosol] + 4 H+_H [extraorganism] + Phosphate_HO4P [cytosol] <=> ATP_C10H12N5O13P3 [cytosol] + 3 H+_H [cytosol] + H2O_H2O [cytosol]
   Genes: (BPLAN_074 and BPLAN_075 and BPLAN_073) and (BPLAN_076 and BPLAN_077 and BPLAN_078 and BPLAN_561 and BPLAN_560)
   Evidence: PMID 19880743

2. cytochrome oxidase bo3 (ubiquinol-8: 2.5 protons), EC 1.9.3.1
   2.5 H+_H [cytosol] + 0.5 O2_O2 [cytosol] + Menaquinol 8_C51H74O2 [cytosol] => 2.5 H+_H [extraorganism] + H2O_H2O [cytosol] + Menaquinone 8_C51H72O2 [cytosol]
   Genes: BPLAN_228 and BPLAN_226
   Evidence: PMID 19880743

3. glycerol-3-phosphate dehydrogenase (ubiquinone-8), EC 1.1.5.3
   Glycerol 3-phosphate_C3H7O6P + Menaquinone 8_C51H72O2 <=> Dihydroxyacetone phosphate_C3H5O6P + Menaquinol 8_C51H74O2  (cytosol)
   Genes: BPLAN_182
   Evidence: PMID 19880743

4. succinate dehydrogenase
   Flavin adenine dinucleotide reduced_C27H33N9O15P2 + Menaquinone 8_C51H72O2 <=> Flavin adenine dinucleotide oxidized_C27H31N9O15P2 + Menaquinol 8_C51H74O2  (cytosol)
   Genes: BPLAN_482 and BPLAN_481 and BPLAN_480
   Evidence: PMID 19880743

5. NADH dehydrogenase (menaquinone-8 & 0 protons), EC 1.6.5.3
   H+_H + Menaquinone 8_C51H72O2 + Nicotinamide adenine dinucleotide - reduced_C21H27N7O14P2 => Menaquinol 8_C51H74O2 + Nicotinamide adenine dinucleotide_C21H26N7O14P2  (cytosol)
   Genes: BPLAN_442
   Evidence: PMID 19880743

6. NADH dehydrogenase (menaquinone-8 & 2 protons), EC 1.6.5.3
   3 H+_H [cytosol] + Menaquinone 8_C51H72O2 [cytosol] + Nicotinamide adenine dinucleotide - reduced_C21H27N7O14P2 [cytosol] => 2 H+_H [extraorganism] + Menaquinol 8_C51H74O2 [cytosol] + Nicotinamide adenine dinucleotide_C21H26N7O14P2 [cytosol]
   Genes: BPLAN_442
   Evidence: PMID 19880743

7. NADH dehydrogenase (demethylmenaquinone-8 & 2.8 protons), EC 1.6.5.3
   2-Demethylmenaquinone 8_C50H70O2 [cytosol] + 3.8 H+_H [cytosol] + Nicotinamide adenine dinucleotide - reduced_C21H27N7O14P2 [cytosol] => 2-Demethylmenaquinol 8_C50H72O2 [cytosol] + 2.8 H+_H [extraorganism] + Nicotinamide adenine dinucleotide_C21H26N7O14P2 [cytosol]
   Genes: BPLAN_442
   Evidence: PMID 19880743

8. NADH dehydrogenase (demethylmenaquinone-8 & 0 protons), EC 1.6.5.3
   2-Demethylmenaquinone 8_C50H70O2 + H+_H + Nicotinamide adenine dinucleotide - reduced_C21H27N7O14P2 => 2-Demethylmenaquinol 8_C50H72O2 + Nicotinamide adenine dinucleotide_C21H26N7O14P2  (cytosol)
   Genes: BPLAN_442
   Evidence: PMID 19880743

9. thioredoxin reductase (NADPH), EC 1.8.1.9
   H+_H + Nicotinamide adenine dinucleotide phosphate - reduced_C21H26N7O17P3 + Oxidized thioredoxin_X => Nicotinamide adenine dinucleotide phosphate_C21H25N7O17P3 + Reduced thioredoxin_XH2  (cytosol)
   Genes: BPLAN_588
   Evidence: PMID 19880743

Genes: BPLAN_074, BPLAN_075, BPLAN_073, BPLAN_076, BPLAN_077, BPLAN_078, BPLAN_561, BPLAN_560, BPLAN_228, BPLAN_226, BPLAN_182, BPLAN_442, BPLAN_482, BPLAN_481, BPLAN_480, BPLAN_588